GPBAR1, G protein-coupled bile acid receptor 1 (Homo sapiens)
============================================================

Lipid-related gene in the LIPID MAPS Proteome Database (LMP003796). Gene ID 151306. UniProt Q8TDU6.

Synonyms: BG37; GPCR19; GPR131; M-BAR; TGR5
Alternate names: G-protein coupled bile acid receptor 1; hBG37; hGPCR19; membrane bile acid receptor; G-protein coupled receptor GPCR19; membrane-type receptor for bile acids; G-protein coupled bile acid receptor BG37
Map Location: 2q35
Summary: This gene encodes a member of the G protein-coupled receptor (GPCR) superfamily. This enzyme functions as a cell surface receptor for bile acids. Treatment of cells expressing this GPCR with bile acids induces the production of intracellular cAMP, activation of a MAP kinase signaling pathway, and internalization of the receptor. The receptor is implicated in the suppression of macrophage functions and regulation of energy homeostasis by bile acids. Alternative splicing results in multiple transcript variants encoding the same protein. [provided by RefSeq, Jul 2008]
Function: Receptor for bile acid. Bile acid-binding induces its internalization, activation of extracellular signal-regulated kinase and intracellular cAMP production. May be involved in the suppression of macrophage functions by bile acids.
Similarity: Belongs to the G-protein coupled receptor 1 family.
Subcellular Location: Cell membrane ; Multi-pass membrane protein .
Tissue Specificity: Ubiquitously expressed. Expressed at higher level in spleen and placenta. Expressed at lower level in other tissues. In digestive tissues, it is expressed in stomach, duodenum, ileocecum, ileum, jejunum, ascending colon, transverse colon, descending colon, cecum and liver, but not in esophagus and rectum. {ECO
Reactome pathways: Class A/1 (Rhodopsin-like receptors); G alpha (s) signalling events; GPCR downstream signaling; GPCR ligand binding
GO function: bile acid receptor activity (IDA); G-protein coupled bile acid receptor activity (NAS)
GO process: cell surface bile acid receptor signaling pathway (IC)
GO component: cytoplasm (IDA); integral component of membrane (IEA); plasma membrane (IDA)
Domains: G protein-coupled receptor, rhodopsin-like; GPCR, rhodopsin-like, 7TM